Possible genetic modification strategy for the optimization of Pseudomonas putida KT2440 vitamin B12
Strategy for Optimizing Vitamin B12 Production in Pseudomonas putida KT2440 Using Metabolic Modeling. Thomaz Satuye Prieto-de Lima, et al. Metabolites. 2024 Nov;14(11). PMC11596459, F4

Possible genetic modification strategy for the optimization of Pseudomonas putida KT2440 vitamin B12. One possible strategy for vitamin B12 optimization may consist of including both aminopropanol linker genes and changing the riboswitches of the vitamin B12 pathway to constitutive promoter sequences. Data from [40]
